OR51A7 (Homo sapiens): relations recorded in Comparative Toxicogenomics Database

OR51A7 is affected by Resveratrol [PMID 23557933]; benzo[a]pyrene [PMID 27901495]; bisphenol A [PMID 23146750, 28505145, 31601247].